A drug

## Properties
* Formula: C14H10Cl2NO2. K
* Exact mass: 332.9726
* Mol weight: 334.24

## Efficacy
* Anti-inflammatory, COX inhibitor

## Targets
* PTGS1 (COX1)
* PTGS2 (COX2)

## Pathways of the targets
* Arachidonic acid metabolism (hsa00590)

## Metabolism
* Enzyme: CYP2C9

## Interactions
* Transporter inhibition: SLC22A8

## Class
* Anti-inflammatory
* DG01504  Nonsteroidal anti-inflammatory drug (NSAID)
* DG01906  Anti-inflammatory drug, acetic acid derivatives
* DG01898  Anti-inflammatory drug, phenylacetic acid derivative
* Metabolizing enzyme substrate
* DG01642  CYP2C9 substrate
* Transporter inhibitor
* DG02866  SLC22A8 inhibitor

The drug described above: Diclofenac potassium (USP)
KEGG drug D00903
Also called: Cambia (TN); Cataflam (TN); Zipsor (TN)

## Products
* DICLOFENAC POTASSIUM (A-S Medication Solutions), DICLOFENAC POTASSIUM (A-S Medication Solutions), DICLOFENAC POTASSIUM (Advagen Pharma), DICLOFENAC POTASSIUM (Advanced Rx of Tennessee), DICLOFENAC POTASSIUM (Advanced Rx of Tennessee), DICLOFENAC POTASSIUM (Amerisyn LLC), DICLOFENAC POTASSIUM (Amici Pharma), DICLOFENAC POTASSIUM (Amici Pharma), DICLOFENAC POTASSIUM (Archis Pharma LLC), DICLOFENAC POTASSIUM (Ascend Laboratories), DICLOFENAC POTASSIUM (Aurobindo Pharma Limited), DICLOFENAC POTASSIUM (AvKARE), DICLOFENAC POTASSIUM (Bryant Ranch Prepack), DICLOFENAC POTASSIUM (Bryant Ranch Prepack), DICLOFENAC POTASSIUM (Bryant Ranch Prepack), DICLOFENAC POTASSIUM (Bryant Ranch Prepack), DICLOFENAC POTASSIUM (Bryant Ranch Prepack), DICLOFENAC POTASSIUM (Bryant Ranch Prepack), DICLOFENAC POTASSIUM (Camber Pharmaceuticals), DICLOFENAC POTASSIUM (Carwin Pharmaceutical Associates), DICLOFENAC POTASSIUM (Chartwell RX), DICLOFENAC POTASSIUM (Cintex Services), DICLOFENAC POTASSIUM (Coupler LLC), DICLOFENAC POTASSIUM (Doc Rx), DICLOFENAC POTASSIUM (Golden State Medical Supply), DICLOFENAC POTASSIUM (Golden State Medical Supply), DICLOFENAC POTASSIUM (Happy Robin), DICLOFENAC POTASSIUM (Havix Group Inc d-b-a Aavis Pharmaceuticals), DICLOFENAC POTASSIUM (Heritage Pharmaceuticals Inc. d/b/a Avet Pharmaceuticals), DICLOFENAC POTASSIUM (INA Pharmaceutics Inc,), DICLOFENAC POTASSIUM (INA Pharmaceutics), DICLOFENAC POTASSIUM (Ingenus Pharmaceuticals), DICLOFENAC POTASSIUM (Leading Pharma), DICLOFENAC POTASSIUM (Leading Pharma), DICLOFENAC POTASSIUM (Lifsa Drugs LLC), DICLOFENAC POTASSIUM (Marlex Pharmaceuticals), DICLOFENAC POTASSIUM (NIVAGEN PHARMACEUTICALS), DICLOFENAC POTASSIUM (Nivagen Pharmaceuticals), DICLOFENAC POTASSIUM (Northwind Health Company), DICLOFENAC POTASSIUM (NuCare Pharmaceuticals), DICLOFENAC POTASSIUM (NuCare Pharmaceuticals), DICLOFENAC POTASSIUM (NuCare Pharmaceuticals), DICLOFENAC POTASSIUM (NuCare Pharmaceuticals), DICLOFENAC POTASSIUM (PD-Rx Pharmaceuticals), DICLOFENAC POTASSIUM (PHOENIX RX LLC), DICLOFENAC POTASSIUM (Par Health USA), DICLOFENAC POTASSIUM (Phoenix RX LLC), DICLOFENAC POTASSIUM (Preferred Pharmaceuticals), DICLOFENAC POTASSIUM (Preferred Pharmaceuticals), DICLOFENAC POTASSIUM (Proficient Rx LP), DICLOFENAC POTASSIUM (PureTek Corporation), DICLOFENAC POTASSIUM (REMEDYREPACK), DICLOFENAC POTASSIUM (SOLA Pharmaceuticals), DICLOFENAC POTASSIUM (SOLA Pharmaceuticals), DICLOFENAC POTASSIUM (Strides Pharma Science Limited), DICLOFENAC POTASSIUM (Sun Pharmaceutical Industries), DICLOFENAC POTASSIUM (TEVA PHARMACEUTICALS), DICLOFENAC POTASSIUM (Teva Pharmaceuticals USA), DICLOFENAC POTASSIUM (Torrent Pharmaceuticals Limited), DICLOFENAC POTASSIUM (Trifluent Pharma LLC), DICLOFENAC POTASSIUM (Umedica Laboratories USA), DICLOFENAC POTASSIUM (Umedica Laboratories USA), DICLOFENAC POTASSIUM (VICI Pharmaceuticals), DICLOFENAC POTASSIUM (Zydus Pharmaceuticals (USA)), LOFENA (Carwin Pharmaceutical Associates)

## Classification
* Anatomical Therapeutic Chemical (ATC) classification > D DERMATOLOGICALS > D11 OTHER DERMATOLOGICAL PREPARATIONS > D11A OTHER DERMATOLOGICAL PREPARATIONS > D11AX Other dermatologicals > D11AX18 Diclofenac
* Anatomical Therapeutic Chemical (ATC) classification > M MUSCULO-SKELETAL SYSTEM > M01 ANTIINFLAMMATORY AND ANTIRHEUMATIC PRODUCTS > M01A ANTIINFLAMMATORY AND ANTIRHEUMATIC PRODUCTS, NON-STEROIDS > M01AB Acetic acid derivatives and related substances > M01AB05 Diclofenac
* Anatomical Therapeutic Chemical (ATC) classification > M MUSCULO-SKELETAL SYSTEM > M02 TOPICAL PRODUCTS FOR JOINT AND MUSCULAR PAIN > M02A TOPICAL PRODUCTS FOR JOINT AND MUSCULAR PAIN > M02AA Antiinflammatory preparations, non-steroids for topical use > M02AA15 Diclofenac
* Anatomical Therapeutic Chemical (ATC) classification > S SENSORY ORGANS > S01 OPHTHALMOLOGICALS > S01B ANTIINFLAMMATORY AGENTS > S01BC Antiinflammatory agents, non-steroids > S01BC03 Diclofenac
* USP drug classification > Analgesics > Nonsteroidal Anti-inflammatory Drugs > Diclofenac
* USP drug classification > Ophthalmic Agents > Ophthalmic Anti-inflammatories > Nonsteroidal Anti-Inflammatory Drugs, Ophthalmic > Diclofenac
* Drug groups > Anti-inflammatory > DG01504  Nonsteroidal anti-inflammatory drug (NSAID) > DG01906  Anti-inflammatory drug, acetic acid derivatives > DG01898  Anti-inflammatory drug, phenylacetic acid derivative > DG00441  Diclofenac
* Drug groups > Metabolizing enzyme substrate > DG01642  CYP2C9 substrate > DG00441  Diclofenac
* Drug groups > Transporter inhibitor > DG02866  SLC22A8 inhibitor > DG00441  Diclofenac
* Target-based classification of drugs > Enzymes > Oxidoreductases (EC1) > Prostaglandin synthase > PTGS1 (COX1)
* Target-based classification of drugs > Enzymes > Oxidoreductases (EC1) > Prostaglandin synthase > PTGS2 (COX2)
* Drug metabolizing enzymes and transporters [br08309.html] > Drug metabolizing enzymes
* Drug metabolizing enzymes and transporters [br08309.html] > Drug transporters

## Comment
* ATC code: D11AX18 M01AB05 M02AA15 S01BC03
* Chemical structure group: DG00441
* Product (DG00441): D00903<US> D00904<JP/US> D07818<US>

## Cross-references
* CAS: 15307-81-0
* PubChem: 7847967
* ChEBI: 4508
* LigandBox: D00903
* J-GLOBAL: J435.105C
